Uric Acid (part 2 of 2)
Mus musculus, Comparative Toxicogenomics Database, MeSH D014527

- salinomycin inhibits the reaction [Uric Acid results in decreased cellular metabolic process], in Kidney Tubules, Epithelial Cells (PMID 39222901)
- Uric Acid results in decreased cellular metabolic process, in Kidney Tubules, Epithelial Cells (PMID 39222901)
- NLRP3 protein affects the reaction [Uric Acid results in decreased detection of renal blood flow], in Kidney Medulla (PMID 27010539)
- PYCARD protein affects the reaction [Uric Acid results in decreased detection of renal blood flow], in Kidney Medulla (PMID 27010539)
- Uric Acid results in decreased detection of renal blood flow, in Kidney Medulla (PMID 27010539)
- salinomycin inhibits the reaction [[Uric Acid affects glutathione metabolic process] which results in decreased abundance of Glutathione], in Kidney Tubules, Epithelial Cells (PMID 39222901)
- Uric Acid affects glutathione metabolic process, in Kidney Tubules, Epithelial Cells (PMID 39222901)
- [Uric Acid affects glutathione metabolic process] which results in decreased abundance of Glutathione, in Kidney Tubules, Epithelial Cells (PMID 39222901)
- diallyl trisulfide inhibits the reaction [[Lipopolysaccharides co-treated with Uric Acid] results in increased inflammasome complex assembly], in RAW 264.7 Cells (PMID 36796188)
- diallyl trisulfide inhibits the reaction [[Lipopolysaccharides co-treated with Uric Acid] results in increased inflammasome complex assembly], in Bone Marrow Cells, Macrophages, Cells, Cultured (PMID 36796188)
- diallyl trisulfide inhibits the reaction [[[Lipopolysaccharides co-treated with Uric Acid] results in increased inflammasome complex assembly] promotes the reaction [PYCARD protein binds to CASP1 protein binds to IL1B protein binds to NLRP3 protein]], in RAW 264.7 Cells (PMID 36796188)
- diallyl trisulfide inhibits the reaction [[[Lipopolysaccharides co-treated with Uric Acid] results in increased inflammasome complex assembly] promotes the reaction [PYCARD protein binds to IL1B protein binds to CASP1 protein binds to NLRP3 protein]], in Bone Marrow Cells, Macrophages, Cells, Cultured (PMID 36796188)
- [Lipopolysaccharides co-treated with Uric Acid] results in increased inflammasome complex assembly, in RAW 264.7 Cells (PMID 36796188)
- [Lipopolysaccharides co-treated with Uric Acid] results in increased inflammasome complex assembly, in Bone Marrow Cells, Macrophages, Cells, Cultured (PMID 36796188)
- [[Lipopolysaccharides co-treated with Uric Acid] results in increased inflammasome complex assembly] promotes the reaction [PYCARD protein binds to CASP1 protein binds to IL1B protein binds to NLRP3 protein], in RAW 264.7 Cells (PMID 36796188)
- [[Lipopolysaccharides co-treated with Uric Acid] results in increased inflammasome complex assembly] promotes the reaction [PYCARD protein binds to IL1B protein binds to CASP1 protein binds to NLRP3 protein], in Bone Marrow Cells, Macrophages, Cells, Cultured (PMID 36796188)
- Arsenic Trioxide inhibits the reaction [Uric Acid results in increased leukocyte migration involved in inflammatory response], in Peritoneum (PMID 24337744)
- Uric Acid results in increased leukocyte migration involved in inflammatory response, in Peritoneum (PMID 24337744)
- APLN protein modified form inhibits the reaction [Uric Acid results in increased lipid oxidation], in 3T3-L1 Cells (PMID 30710622)
- APLN protein modified form inhibits the reaction [[Uric Acid results in increased lipid oxidation] which results in increased abundance of Malondialdehyde], in 3T3-L1 Cells (PMID 30710622)
- salinomycin inhibits the reaction [[Uric Acid results in increased lipid oxidation] which results in increased abundance of Malondialdehyde], in Kidney Tubules, Epithelial Cells (PMID 39222901)
- Uric Acid results in increased lipid oxidation, in 3T3-L1 Cells (PMID 30710622)
- Uric Acid results in increased lipid oxidation, in Kidney Tubules, Epithelial Cells (PMID 39222901)
- [Uric Acid results in increased lipid oxidation] which results in increased abundance of Malondialdehyde, in 3T3-L1 Cells (PMID 30710622)
- [Uric Acid results in increased lipid oxidation] which results in increased abundance of Malondialdehyde, in Kidney Tubules, Epithelial Cells (PMID 39222901)
- Uric Acid results in decreased macrophage migration, in Peritoneal Cavity (PMID 37062408)
- [Nicotine results in increased abundance of Uric Acid] which results in increased modulation by symbiont of host process, in Feces (PMID 29035044)
- APLN protein modified form inhibits the reaction [Uric Acid results in increased negative regulation of glutathione peroxidase activity], in 3T3-L1 Cells (PMID 30710622)
- Uric Acid results in increased negative regulation of glutathione peroxidase activity, in 3T3-L1 Cells (PMID 30710622)
- APLN protein modified form inhibits the reaction [Uric Acid results in increased negative regulation of superoxide dismutase activity], in 3T3-L1 Cells (PMID 30710622)
- Uric Acid results in increased negative regulation of superoxide dismutase activity, in 3T3-L1 Cells (PMID 30710622)
- Uric Acid results in increased neutrophil migration, in Peritoneal Cavity (PMID 37062408)
- Uric Acid inhibits the reaction [[IFNG protein co-treated with Lipopolysaccharides] results in increased nitric oxide biosynthetic process], in RAW 264.7 Cells (PMID 28454271)
- diallyl disulfide inhibits the reaction [[[Lipopolysaccharides co-treated with Uric Acid] affects nitric oxide metabolic process] which results in increased abundance of Nitric Oxide], in RAW 264.7 Cells (PMID 36796188)
- diallyl disulfide inhibits the reaction [[[Lipopolysaccharides co-treated with Uric Acid] affects nitric oxide metabolic process] which results in increased abundance of Nitric Oxide], in Bone Marrow Cells, Macrophages, Cells, Cultured (PMID 36796188)
- diallyl trisulfide inhibits the reaction [[[Lipopolysaccharides co-treated with Uric Acid] affects nitric oxide metabolic process] which results in increased abundance of Nitric Oxide], in RAW 264.7 Cells (PMID 36796188)
- diallyl trisulfide inhibits the reaction [[[Lipopolysaccharides co-treated with Uric Acid] affects nitric oxide metabolic process] which results in increased abundance of Nitric Oxide], in Bone Marrow Cells, Macrophages, Cells, Cultured (PMID 36796188)
- [Lipopolysaccharides co-treated with Uric Acid] affects nitric oxide metabolic process, in RAW 264.7 Cells (PMID 36796188)
- [Lipopolysaccharides co-treated with Uric Acid] affects nitric oxide metabolic process, in Bone Marrow Cells, Macrophages, Cells, Cultured (PMID 36796188)
- [[Lipopolysaccharides co-treated with Uric Acid] affects nitric oxide metabolic process] which results in increased abundance of Nitric Oxide, in RAW 264.7 Cells (PMID 36796188)
- [[Lipopolysaccharides co-treated with Uric Acid] affects nitric oxide metabolic process] which results in increased abundance of Nitric Oxide, in Bone Marrow Cells, Macrophages, Cells, Cultured (PMID 36796188)
- [lipopolysaccharide, Escherichia coli O111 B4 co-treated with Uric Acid] results in increased NLRP3 inflammasome complex assembly, in Bone Marrow, Macrophages, Cells, Cultured (PMID 36577999)
- [TNFSF11 protein co-treated with CSF1 protein co-treated with Uric Acid] results in increased osteoclast differentiation, in RAW 264.7 Cells (PMID 30387921)
- tryptophyl-glutamyl-histidyl-aspartic acid analog inhibits the reaction [Uric Acid results in increased positive regulation of lipid storage], in Macrophages, Cells, Cultured (PMID 24475307)
- Uric Acid results in increased positive regulation of lipid storage, in Macrophages, Cells, Cultured (PMID 24475307)
- PYCARD gene mutant form inhibits the reaction [Uric Acid results in increased positive regulation of macrophage chemotaxis], in Macrophages, Cells, Cultured (PMID 24475307)
- Uric Acid results in increased positive regulation of macrophage chemotaxis, in Macrophages, Cells, Cultured (PMID 24475307)
- Apigenin inhibits the reaction [Uric Acid results in increased positive regulation of monocyte extravasation], in Ascitic Fluid (PMID 29960001)
- Dexamethasone inhibits the reaction [Uric Acid results in increased positive regulation of monocyte extravasation], in Ascitic Fluid (PMID 29960001)
- Uric Acid results in increased positive regulation of monocyte extravasation, in Ascitic Fluid (PMID 29960001)
- APLN protein modified form inhibits the reaction [Uric Acid results in increased positive regulation of NAD(P)H oxidase activity], in 3T3-L1 Cells (PMID 30710622)
- Uric Acid results in increased positive regulation of NAD(P)H oxidase activity, in 3T3-L1 Cells (PMID 30710622)
- Uric Acid inhibits the reaction [1-Naphthylisothiocyanate results in increased positive regulation of necrotic cell death], in Liver (PMID 33749747)
- Apigenin inhibits the reaction [Uric Acid results in increased positive regulation of neutrophil extravasation], in Ascitic Fluid (PMID 29960001)
- Dexamethasone inhibits the reaction [Uric Acid results in increased positive regulation of neutrophil extravasation], in Ascitic Fluid (PMID 29960001)
- Uric Acid results in increased positive regulation of neutrophil extravasation, in Ascitic Fluid (PMID 29960001)
- leojaponin inhibits the reaction [[Lipopolysaccharides co-treated with Uric Acid] results in increased positive regulation of NLRP3 inflammasome complex assembly], in Cell Line (PMID 34118343)
- [Lipopolysaccharides co-treated with Uric Acid] results in increased positive regulation of NLRP3 inflammasome complex assembly, in Cell Line (PMID 34118343)
- APLN protein modified form inhibits the reaction [Uric Acid results in increased positive regulation of reactive oxygen species biosynthetic process], in 3T3-L1 Cells (PMID 30710622)
- Uric Acid results in increased positive regulation of reactive oxygen species biosynthetic process, in 3T3-L1 Cells (PMID 30710622)
- [Lipopolysaccharides co-treated with Uric Acid] results in increased protein processing, in Cells, Cultured (PMID 23430110)
- [Lipopolysaccharides co-treated with Uric Acid] results in increased protein processing, in Macrophages (PMID 23430110)
- [Lipopolysaccharides co-treated with Uric Acid] results in increased protein secretion, in Cells, Cultured (PMID 23430110)
- [Lipopolysaccharides co-treated with Uric Acid] results in increased protein secretion, in Macrophages (PMID 23430110)
- Uric Acid inhibits the reaction [[IFNG protein co-treated with Lipopolysaccharides] results in increased reactive oxygen species biosynthetic process], in RAW 264.7 Cells (PMID 28454271)
- acetovanillone inhibits the reaction [[[Lipopolysaccharides co-treated with Uric Acid] affects reactive oxygen species metabolic process] which results in increased abundance of Reactive Oxygen Species], in RAW 264.7 Cells, Intracellular Space (PMID 36796188)
- diallyl trisulfide inhibits the reaction [[[Lipopolysaccharides co-treated with Uric Acid] affects reactive oxygen species metabolic process] which results in increased abundance of Reactive Oxygen Species], in RAW 264.7 Cells, Intracellular Space (PMID 36796188)
- diallyl trisulfide inhibits the reaction [[[Lipopolysaccharides co-treated with Uric Acid] affects reactive oxygen species metabolic process] which results in increased abundance of Reactive Oxygen Species], in RAW 264.7 Cells, Mitochondria (PMID 36796188)
- [Lipopolysaccharides co-treated with Uric Acid] affects reactive oxygen species metabolic process, in RAW 264.7 Cells, Intracellular Space (PMID 36796188)
- [Lipopolysaccharides co-treated with Uric Acid] affects reactive oxygen species metabolic process, in RAW 264.7 Cells, Mitochondria (PMID 36796188)
- [[Lipopolysaccharides co-treated with Uric Acid] affects reactive oxygen species metabolic process] which results in increased abundance of Reactive Oxygen Species, in RAW 264.7 Cells, Intracellular Space (PMID 36796188)
- [[Lipopolysaccharides co-treated with Uric Acid] affects reactive oxygen species metabolic process] which results in increased abundance of Reactive Oxygen Species, in RAW 264.7 Cells, Mitochondria (PMID 36796188)
- [Uric Acid co-treated with Lipopolysaccharides] results in increased reactive oxygen species metabolic process, in Dendritic Cells (PMID 23619996)
- Uric Acid results in increased reactive oxygen species metabolic process, in Dendritic Cells (PMID 23619996)
- diallyl trisulfide inhibits the reaction [[Lipopolysaccharides co-treated with Uric Acid] affects regulation of mitochondrial membrane potential], in RAW 264.7 Cells, Mitochondria (PMID 36796188)
- diallyl trisulfide inhibits the reaction [[Lipopolysaccharides co-treated with Uric Acid] affects regulation of mitochondrial membrane potential], in Bone Marrow Cells, Macrophages, Cells, Cultured, Mitochondria (PMID 36796188)
- [Lipopolysaccharides co-treated with Uric Acid] affects regulation of mitochondrial membrane potential, in RAW 264.7 Cells, Mitochondria (PMID 36796188)
- [Lipopolysaccharides co-treated with Uric Acid] affects regulation of mitochondrial membrane potential, in Bone Marrow Cells, Macrophages, Cells, Cultured, Mitochondria (PMID 36796188)
- [aristolochic acid I affects regulation of primary metabolic process] which affects the abundance of Uric Acid, in Testis (PMID 31009690)
- NLRP3 protein affects the reaction [Uric Acid results in decreased renal sodium excretion], in Kidney (PMID 27010539)
- PYCARD protein affects the reaction [Uric Acid results in decreased renal sodium excretion], in Kidney (PMID 27010539)
- Uric Acid results in decreased renal sodium excretion, in Kidney (PMID 27010539)
- salinomycin promotes the reaction [[[[Hypoxanthine co-treated with potassium oxonate] affects urate metabolic process] which results in increased abundance of Uric Acid] which results in increased renal urate salt excretion], in Urine (PMID 39222901)
- 1,2-bis(2-aminophenoxy)ethane N,N,N',N'-tetraacetic acid acetoxymethyl ester inhibits the reaction [[evodiamine affects urate metabolic process] which results in increased abundance of Uric Acid], in Serum (PMID 38878560)
- 3-(4-t-butylphenyl)-N-(2,3-dihydrobenzo(b)(1,4)dioxin-6-yl)acrylamide inhibits the reaction [[evodiamine affects urate metabolic process] which results in increased abundance of Uric Acid], in Serum (PMID 38878560)
- [Acetaminophen affects urate metabolic process] which results in increased abundance of Uric Acid, in Serum (PMID 39889813)
- Allopurinol inhibits the reaction [[[Biological Products co-treated with potassium oxonate] results in decreased urate metabolic process] which results in increased abundance of Uric Acid], in Serum (PMID 34044073)
- Allopurinol inhibits the reaction [[[Biological Products co-treated with potassium oxonate] results in decreased urate metabolic process] which results in increased abundance of Uric Acid], in Kidney Medulla (PMID 34044073)
- Allopurinol inhibits the reaction [[[Hypoxanthine co-treated with potassium oxonate] affects urate metabolic process] which results in increased abundance of Uric Acid], in Urine (PMID 39222901)
- Allopurinol inhibits the reaction [[[Hypoxanthine co-treated with potassium oxonate] affects urate metabolic process] which results in increased abundance of Uric Acid], in Serum (PMID 39222901)
- Allopurinol inhibits the reaction [[[Oxonic Acid analog co-treated with Hypoxanthine] affects urate metabolic process] which results in increased abundance of Uric Acid], in Serum (PMID 34687833)
- [alpha-Chlorohydrin affects urate metabolic process] which results in decreased abundance of Uric Acid, in Serum (PMID 33187795)
- [alpha-Chlorohydrin affects urate metabolic process] which results in increased abundance of Uric Acid, in Urine (PMID 33187795)
- [[alpha-Chlorohydrin co-treated with glycidol] affects urate metabolic process] which results in increased abundance of Uric Acid, in Serum (PMID 33187795)
- [Amphetamine affects urate metabolic process] which results in decreased abundance of Uric Acid, in Hippocampus (PMID 31729632)
- baicalein inhibits the reaction [[[Biological Products co-treated with potassium oxonate] results in decreased urate metabolic process] which results in increased abundance of Uric Acid], in Serum (PMID 34044073)
- baicalein inhibits the reaction [[[Biological Products co-treated with potassium oxonate] results in decreased urate metabolic process] which results in increased abundance of Uric Acid], in Kidney Medulla (PMID 34044073)
- baicalin inhibits the reaction [[[Biological Products co-treated with potassium oxonate] results in decreased urate metabolic process] which results in increased abundance of Uric Acid], in Serum (PMID 34044073)
- baicalin inhibits the reaction [[[Biological Products co-treated with potassium oxonate] results in decreased urate metabolic process] which results in increased abundance of Uric Acid], in Kidney Medulla (PMID 34044073)
- [[Biological Products co-treated with potassium oxonate] results in decreased urate metabolic process] which results in increased abundance of Uric Acid, in Serum (PMID 34044073)
- [[Biological Products co-treated with potassium oxonate] results in decreased urate metabolic process] which results in increased abundance of Uric Acid, in Kidney Medulla (PMID 34044073)
- [cadmium acetate affects urate metabolic process] which results in increased abundance of Uric Acid, in Serum (PMID 37128655)
- [Cadmium affects urate metabolic process] which results in increased abundance of Uric Acid, in Serum (PMID 39842396)
- [[Cadmium co-treated with imidacloprid] affects urate metabolic process] which results in increased abundance of Uric Acid, in Serum (PMID 39842396)
- [Cantharidin affects urate metabolic process] which results in increased abundance of Uric Acid, in Serum (PMID 36907384)
- [Carbon Tetrachloride affects urate metabolic process] which results in increased abundance of Uric Acid, in Serum (PMID 34029542)
- [Dietary Fats affects urate metabolic process] which results in increased abundance of Uric Acid, in Serum (PMID 39265716)
- [Diquat affects urate metabolic process] which results in decreased abundance of Uric Acid, in Kidney (PMID 36851058)
- [evodiamine affects urate metabolic process] which results in increased abundance of Uric Acid, in Serum (PMID 38878560)
- ganoderic acid A inhibits the reaction [[Carbon Tetrachloride affects urate metabolic process] which results in increased abundance of Uric Acid], in Serum (PMID 34029542)
- GJA1 protein affects the reaction [[Nicotine affects urate metabolic process] which results in increased abundance of Uric Acid], in Serum (PMID 36720419)
- [glycidol affects urate metabolic process] which results in increased abundance of Uric Acid, in Serum (PMID 33187795)
- [HNK-102 affects urate metabolic process] which results in decreased abundance of Uric Acid, in Serum (PMID 28078916)
- [[Hypoxanthine co-treated with potassium oxonate] affects urate metabolic process] which results in increased abundance of Uric Acid, in Urine (PMID 39222901)
- [[Hypoxanthine co-treated with potassium oxonate] affects urate metabolic process] which results in increased abundance of Uric Acid, in Serum (PMID 39222901)
- [imidacloprid affects urate metabolic process] which results in increased abundance of Uric Acid, in Serum (PMID 39842396)
- [LEP protein affects urate metabolic process] which affects the abundance of Uric Acid, in Serum (PMID 39265716)
- [LEPR protein affects urate metabolic process] which affects the abundance of Uric Acid, in Serum (PMID 39265716)
- [[Microplastics results in increased abundance of Polystyrenes analog] which affects urate metabolic process] which results in increased abundance of Uric Acid, in Serum (PMID 39053876)
- [Nicotine affects urate metabolic process] which results in increased abundance of Uric Acid, in Serum (PMID 36720419)
- [[Oxonic Acid analog co-treated with Hypoxanthine] affects urate metabolic process] which results in increased abundance of Uric Acid, in Serum (PMID 34687833)
- Polysaccharides inhibits the reaction [[[Oxonic Acid analog co-treated with Hypoxanthine] affects urate metabolic process] which results in increased abundance of Uric Acid], in Serum (PMID 34687833)
- [pralidoxime affects urate metabolic process] which results in decreased abundance of Uric Acid, in Serum (PMID 28078916)
- salinomycin inhibits the reaction [[[Hypoxanthine co-treated with potassium oxonate] affects urate metabolic process] which results in increased abundance of Uric Acid], in Serum (PMID 39222901)
- salinomycin promotes the reaction [[[Hypoxanthine co-treated with potassium oxonate] affects urate metabolic process] which results in increased abundance of Uric Acid], in Urine (PMID 39222901)
- SLC22A12 protein affects the reaction [[Acetaminophen affects urate metabolic process] which results in increased abundance of Uric Acid], in Serum (PMID 39889813)
- [[Streptozocin co-treated with Dietary Fats] affects urate metabolic process] which results in increased abundance of Uric Acid, in Serum (PMID 39265716)
- [Cisplatin affects xanthine metabolic process] which affects the abundance of Uric Acid, in Serum (PMID 35447140)
- Omeprazole affects the reaction [[Cisplatin affects xanthine metabolic process] which affects the abundance of Uric Acid], in Serum (PMID 35447140)
